# Diphosphoinositol polyphosphate phosphohydrolase 3-beta (gene NUDT11, UniProt Q58CW0, BMDBP00445)

Organism: Bos taurus
Type: enzyme
EC: 3.6.1.52, 3.6.1.60
General function: Replication, recombination and repair
Specific function: Cleaves a beta-phosphate from the diphosphate groups in PP-InsP5 (diphosphoinositol pentakisphosphate), suggesting that it may play a role in signal transduction. Also able to catalyze the hydrolysis of dinucleoside oligophosphates, with Ap6A and Ap5A being the preferred substrates. The major reaction products are ADP and p4a from Ap6A and ADP and ATP from Ap5A. Also able to hydrolyze 5-phosphoribose 1-diphosphate.

## Associated metabolites
Myoinositol; Magnesium; Manganese